# Ribokinase (rbsK, b3752, UniProt P0A9J6)

Organism: Escherichia coli K-12 MG1655
EC: 2.7.1.15
Location: Cytoplasm
General function: Involved in phosphotransferase activity, alcohol group as acceptor
Specific function: ATP + D-ribose = ADP + D-ribose 5-phosphate

## Metabolites
Adenosine triphosphate; ADP; D-Ribose-5-phosphate; Deoxyribose; Deoxyribose 5-phosphate; Hydrogen ion; Ribose

## Gene Ontology
Function: catalytic activity; phosphotransferase activity, alcohol group as acceptor; ribokinase activity; transferase activity; transferase activity, transferring phosphorus-containing groups
Process: alcohol metabolic process; D-ribose metabolic process; metabolic process; monosaccharide metabolic process; pentose metabolic process; small molecule metabolic process

## References
PMID 9278503, PMID 7686882, PMID 16738553, PMID 3011794, PMID 9385653, PMID 9519409, PMID 10438599